Reaction: Pyrimidine-Nucleosides + H2O = aldehydo-D-ribose + a pyrimidine nucleobase
Not balanced or not checked.
Compounds:
- Pyrimidine-Nucleosides (MNXM730853; seedM:cpd28004), C5H8O3*2, charge 0, SMILES [*][C@@H]1[C@H](O)[C@@H](CO)O[C@H]1[*]
- H2O (WATER; mnx:WATER), H2O, charge 0, SMILES [H]O[H]
- aldehydo-D-ribose (MNXM732918; chebi:47014), C5H10O5, charge 0, SMILES O=C[C@H](O)[C@H](O)[C@H](O)CO
- a pyrimidine nucleobase (MNXM79941; chebi:26432), C4HN2*4, charge 0, SMILES [*]C1=NC(=[*])NC([*])=C1[*]

The same reaction in each source database:
- ModelSEED: H2O + Pyrimidine-Nucleosides = Pyrimidine-Bases + RIBOSE

Names: pyrimidine nucleosidase; N-ribosylpyrimidine nucleosidase; N-ribosylpyrimidine ribohydrolase; RIBOSYLPYRIMIDINE-NUCLEOSIDASE-RXN.c; RihB; YeiK; nucleoside ribohydrolase; pyrimidine nucleoside hydrolase; pyrimidine-nucleoside ribohydrolase; ribosylpyrimidine nucleosidase
EC numbers: 3.2.2.8 (ribosylpyrimidine nucleosidase)
Source identifiers: ModelSEED rxn20786
MetaNetX MNXR175726
